Thiobarbituric Acid Reactive Substances
Rattus, Comparative Toxicogenomics Database, MeSH D017392

Effects on cell and tissue processes:
- [Chlorpyrifos results in increased detection of oxidative stress] which results in increased abundance of Thiobarbituric Acid Reactive Substances, in Heart (PMID 36341877)
